6-kestotriose + sucrose = 6,6-kestotetraose + beta-D-glucose
Rhea reaction RHEA:33779

Left side:
- 6-kestotriose: CHEBI:64833; formula C18H32O16, charge 0; SMILES OC[C@H]1O[C@@](CO)(OC[C@H]2O[C@@](CO)(O[C@H]3O[C@H](CO)[C@@H](O)[C@H](O)[C@H]3O)[C@@H](O)[C@@H]2O)[C@@H](O)[C@@H]1O
- sucrose: CHEBI:17992; formula C12H22O11, charge 0; SMILES OC[C@H]1O[C@@](CO)(O[C@H]2O[C@H](CO)[C@@H](O)[C@H](O)[C@H]2O)[C@@H](O)[C@@H]1O
Right side:
- 6,6-kestotetraose: CHEBI:64836; formula C24H42O21, charge 0; SMILES OC[C@H]1O[C@@](CO)(OC[C@H]2O[C@@](CO)(OC[C@H]3O[C@@](CO)(O[C@H]4O[C@H](CO)[C@@H](O)[C@H](O)[C@H]4O)[C@@H](O)[C@@H]3O)[C@@H](O)[C@@H]2O)[C@@H](O)[C@@H]1O
- beta-D-glucose [β-D-glucose]: CHEBI:15903; formula C6H12O6, charge 0; SMILES OC[C@H]1O[C@@H](O)[C@H](O)[C@@H](O)[C@@H]1O
Reaction SMILES (left to right): OC[C@H]1O[C@@](CO)(OC[C@H]2O[C@@](CO)(O[C@H]3O[C@H](CO)[C@@H](O)[C@H](O)[C@H]3O)[C@@H](O)[C@@H]2O)[C@@H](O)[C@@H]1O.OC[C@H]1O[C@@](CO)(O[C@H]2O[C@H](CO)[C@@H](O)[C@H](O)[C@H]2O)[C@@H](O)[C@@H]1O>>OC[C@H]1O[C@@](CO)(OC[C@H]2O[C@@](CO)(OC[C@H]3O[C@@](CO)(O[C@H]4O[C@H](CO)[C@@H](O)[C@H](O)[C@H]4O)[C@@H](O)[C@@H]3O)[C@@H](O)[C@@H]2O)[C@@H](O)[C@@H]1O.OC[C@H]1O[C@@H](O)[C@H](O)[C@@H](O)[C@@H]1O
Status: approved, chemically balanced.
Cross-references: MetaCyc RXN-9068
